L-ascorbate degradation III

8 reactions in ModelSEED biochemistry, ordered through shared intermediates.

1. RXN-12869.c (rxn23217): dehydroascorbate (bicyclic form) => 3 H+ + 2,3-cyclic oxalyl theronolactone
2. RXN-12872.c (rxn23220): 2,3-cyclic oxalyl theronolactone <=> 3,4-cyclic oxalyl theronolactone. dG'0 0.2 +/- 0.3 kcal/mol (eQuilibrator)
3. RXN-12873.c (rxn23221): H2O + 3,4-cyclic oxalyl theronolactone => H+ + 4-O-oxalyl-L-threonate
4. RXN-12874.c (rxn23222): H2O + 4-O-oxalyl-L-threonate <=> H+ + Oxalate + Threonate
5. RXN-12875.c (rxn23224): Threonate => Tartrate
6. unnamed reaction (rxn42898): 2 H2O => H2O2 + L-Ascorbate + H+. EC 1.11.1.11
7. L-ascorbate:hydrogen-peroxide oxidoreductase (rxn00444): H2O2 + L-Ascorbate + H+ => 2 H2O + Dehydroascorbate. EC 1.11.1.11
8. unnamed reaction (rxn42905): O2 + 2 Dehydroascorbate => 2 H+ + 2 2,3-cyclic oxalyl theronolactone

Classes: L-Ascorbate Degradation; Carboxylate Degradation; Degradation/Utilization/Assimilation